D-glucosaminate-6-phosphate ammonia-lyase
KEGG reaction R10408
Also called: 2-amino-2-deoxy-D-gluconate 6-phosphate ammonia-lyase (2-dehydro-3-deoxy-6-phospho-D-gluconate-forming)

Equation:
D-Glucosaminate-6-phosphate <=> 2-Dehydro-3-deoxy-6-phospho-D-gluconate + Ammonia

Compounds:
* Ammonia (C00014, NH3)
* 2-Dehydro-3-deoxy-6-phospho-D-gluconate (C04442, C6H11O9P)
* D-Glucosaminate-6-phosphate (C20589, C6H14NO9P)

Substrate-product pairs:
* 2-Dehydro-3-deoxy-6-phospho-D-gluconate / D-Glucosaminate-6-phosphate (RC00544)

Pathways:
* Pentose phosphate pathway (map00030)
* Microbial metabolism in diverse environments (map01120)

Enzymes:
* D-glucosaminate-6-phosphate ammonia-lyase (EC 4.3.1.29)

Orthologs:
* D-glucosaminate-6-phosphate ammonia-lyase (dgaE, K17468)

Cross-references:
* RHEA: 38306
